TIMMDC1 (Homo sapiens): relations recorded in Comparative Toxicogenomics Database
Gene-to-gene relations here were derived automatically, often by joining two papers through a shared chemical. They need not mean that one gene acts on the other.

TIMMDC1 has its expression controlled by INS [PMID 28628672].
TIMMDC1 has its state changed by AQP7 [PMID 11972053, 32406909]; AQP9 [PMID 11972053, 19341753, 32406909]; AS3MT [PMID 28537708, 32406909]; CTSL [PMID 23968587, 32406909]; GSTO1 [PMID 16930657, 32406909]; PNP [PMID 12928150, 19248796, 32406909]; SLCO1B1 [PMID 16479312, 32406909].
TIMMDC1 is affected by (+)-catechin [PMID 24763279]; 3-isobutyl-1-methyl-7H-xanthine [PMID 28628672]; Lactic Acid [PMID 30851411]; aristolochic acid A [PMID 33212167]; arsenite(3-) [PMID 32406909]; atrazine [PMID 22378314]; azoxystrobin [PMID 33512557]; benzo[a]pyrene [PMID 27901495]; bisphenol A [PMID 28628672]; copper(II) sulfate [PMID 19549813]; cyclosporin A [PMID 25562108]; dexamethasone [PMID 28628672]; dicrotophos [PMID 28302478]; doxorubicin [PMID 29803840]; indometacin [PMID 28628672]; nickel atom [PMID 23195993]; paracetamol [PMID 25704631, 31059760, 33387578]; picoxystrobin [PMID 33512557]; rotenone [PMID 33512557]; sodium arsenite [PMID 33939924]; thapsigargin [PMID 22378314]; valproic acid [PMID 23179753, 25979313, 29154799].
TIMMDC1 is in a complex with CAPRIN1; G3BP1.